Drug: Pramiracetam (INN)
KEGG drug D08405

Properties
- Formula: C14H27N3O2
- Exact mass: 269.2103
- Mol weight: 269.38

Efficacy
- Nootropic

Class
- Neuropsychiatric agent
- DG01969  Racetam derivative, nootropic

Classification
- Anatomical Therapeutic Chemical (ATC) classification > N NERVOUS SYSTEM > N06 PSYCHOANALEPTICS > N06B PSYCHOSTIMULANTS, AGENTS USED FOR ADHD AND NOOTROPICS > N06BX Other psychostimulants and nootropics > N06BX16 Pramiracetam
- Drug groups > Neuropsychiatric agent > DG01969  Racetam derivative, nootropic > DG00981  Pramiracetam

Comment
- ATC code: N06BX16
- Chemical structure group: DG00981

Cross-references
- CAS: 68497-62-1
- PubChem: 96025091
- LigandBox: D08405
- NIKKAJI: J18.594I
